MNXR167854: reaction in the MetaNetX namespace

Reaction: 1-hexadecanoylglycerone 3-phosphate + (9Z)-octadecen-1-ol = hexadecanoate + 1-O-(9Z)-octadecenylglycerone 3-phosphate + H(+)
Mass and charge balanced.
Compounds:
- 1-hexadecanoylglycerone 3-phosphate (MNXM1061; chebi:58303), C19H35O7P, charge -2, SMILES CCCCCCCCCCCCCCCC(=O)OCC(=O)COP(=O)([O-])[O-]
- (9Z)-octadecen-1-ol (MNXM738531; chebi:73504), C18H36O, charge 0, SMILES CCCCCCCC/C=C\CCCCCCCCO
- hexadecanoate (MNXM108; chebi:7896), C16H31O2, charge -1, SMILES CCCCCCCCCCCCCCCC(=O)[O-]
- 1-O-(9Z)-octadecenylglycerone 3-phosphate (MNXM146822; chebi:77465), C21H39O6P, charge -2, SMILES CCCCCCCC/C=C\CCCCCCCCOCC(=O)COP(=O)([O-])[O-]
- H(+) (MNXM1; mnx:PROTON), H, charge 1, SMILES [H+]

The same reaction in each source database:
- Rhea 40679: (9Z)-octadecen-1-ol + 1-hexadecanoylglycerone 3-phosphate = 1-O-(9Z)-octadecenylglycerone 3-phosphate + hexadecanoate + H(+)
